ATM/ATR DNA damage response pathway and its downstream effectors leading to either G1/S or G2/M phase arrest
Perspectives in Cell Cycle Regulation: Lessons from an Anoxic Vertebrate. Kyle K. Biggar, et al. Curr Genomics. 2009 Dec;10(8):573-584. PMC2817888, F3

The ATM/ATR DNA damage response pathway and its downstream effectors leading to either G1/S or G2/M phase arrest.

Text mining of the figure suggests these Homo sapiens genes: CDK2, CDC25C, CDC25A, ATM, ATR
